Causal activity model. Organism: Mus musculus.

1. activity of Cnpy4 [mutant phenotype: PMID 35504891]
   is causally upstream of or within smoothened signaling pathway [mutant phenotype: PMID 35504891]
2. activity of Cnpy4 [mutant phenotype: PMID 35504891]
   is causally upstream of or within cholesterol metabolic process [mutant phenotype: PMID 35504891]
3. activity of Cnpy4 [mutant phenotype: PMID 35504891]
   is causally upstream of or within embryonic digit morphogenesis [mutant phenotype: PMID 35504891]
4. activity of Cnpy4 [mutant phenotype: PMID 35504891]
   is causally upstream of or within step 5 (lipid metabolic process) [mutant phenotype: PMID 35504891]
5. lipid metabolic process
6. activity of Cnpy4 [mutant phenotype: PMID 35504891]
   is causally upstream of or within membrane organization [mutant phenotype: PMID 35504891]

Gene products: Cnpy4

Model: Cnpy4 mouse PMID:35504891